Reaction: (9Z)-hexadecenoate + glycerol = Glyceroltripalmitoleate + 3 H2O
Not balanced or not checked.
Compounds:
- (9Z)-hexadecenoate (MNXM1107900; chebi:32372), C16H29O2, charge -1, SMILES CCCCCC/C=C\CCCCCCCC(=O)[O-]
- glycerol (MNXM89612; chebi:17754), C3H8O3, charge 0, SMILES OCC(O)CO
- Glyceroltripalmitoleate (MNXM525997; seedM:cpd29867)
- H2O (WATER; mnx:WATER), H2O, charge 0, SMILES [H]O[H]

The same reaction in each source database:
- ModelSEED: Glycerol + Palmitoleic acid = 3 H2O + Glyceroltripalmitoleate

Names: R_Glyceroltripalmitoleate_synthesis_c

Source identifiers: ModelSEED rxn31592
MetaNetX MNXR179909
